Pathway figure: Unigenes involved in the Wnt signaling pathway: Red and green represent upregulated and downregulated genes, respectively
Paper: Comparative Transcriptomic Analysis of the Larval and Adult Stages of Taenia pisiformis. Shaohua Zhang. Genes (Basel). 2019 Jul;10(7):507. PMC6678355, F5
Possible Homo sapiens genes, matched automatically to the figure's text: NLK, CER1, APC, SMAD4, SMAD3, BAMBI, SOST, SKP1, CUL1, SIAH1, RHOA, DAAM1, ROCK2, POR

Caption: Unigenes involved in the Wnt signaling pathway: Red and green represent upregulated and downregulated genes, respectively. Blue indicates mix-regulated genes.
